MNXR160723: Phosphatidyl inositol 4,5-bisphosphatephospholipase C(C18:0,C18:1)

Reaction: Diacylglycerol(plasmodium,C18:0,C18:1) (MNXM1092770) + 1D-myo-inositol 1,4,5-trisphosphate (MNXM1103971) = Phosphatidyl inositol4,5-bisphosphate(plasmodium,C18:0,C18:1) (MNXM1093663) + H2O (WATER)
Not balanced or not checked.
Compounds:
- Diacylglycerol(plasmodium,C18:0,C18:1) (MNXM1092770; biggM:dag_pf_18_0_18_1)
- 1D-myo-inositol 1,4,5-trisphosphate (MNXM1103971; chebi:203600), C6H9O15P3, charge -6, SMILES O=P([O-])([O-])O[C@@H]1[C@H](O)[C@H](O)[C@@H](OP(=O)([O-])[O-])[C@H](OP(=O)([O-])[O-])[C@H]1O
- Phosphatidyl inositol4,5-bisphosphate(plasmodium,C18:0,C18:1) (MNXM1093663; biggM:pail45p_pf_18_0_18_1)
- H2O (WATER; mnx:WATER), H2O, charge 0, SMILES [H]O[H]

The same reaction in each source database:
- BiGG PI45PLC_18_0_18_3 (Phosphatidyl inositol 4,5-bisphosphatephospholipase C(C18:0,C18:1)): H+ + 1D myo Inositol 1 4 5 trisphosphate C6H9O15P3 + Diacylglycerol(plasmodium,C18:0,C18:1) = H2O H2O + Phosphatidyl inositol4,5-bisphosphate(plasmodium,C18:0,C18:1)
